Reaction: N(6)-acetyl-L-lysyl-[histone] (MNXM1090298) + H2O (WATER) = L-lysyl-[histone] (MNXM1091322) + acetate (MNXM26)
Not balanced or not checked.
Compounds:
- N(6)-acetyl-L-lysyl-[histone] (MNXM1090298; rheaG:11338)
- H2O (WATER; mnx:WATER), H2O, charge 0, SMILES [H]O[H]
- L-lysyl-[histone] (MNXM1091322; rheaG:9845)
- acetate (MNXM26; chebi:30089), C2H3O2, charge -1, SMILES CC(=O)[O-]

The same reaction in each source database:
- Rhea: N(6)-acetyl-L-lysyl-[histone] + H2O = L-lysyl-[histone] + acetate

Names: histone deacetylase
EC numbers: 3.5.1.98 (histone deacetylase)
Source identifiers: Rhea 58196
MetaNetX MNXR171062
